Organism: Rattus norvegicus
Source: PhosphoSitePlus regulatory sites

Modified sites with a known effect (1):
- S52 phosphorylation: KGFLQQSsSKEPHFT | function: protein degradation; intracellular localization | note: protein internalization | PMID 21525297

Protein: Slc38a3 (solute carrier family 38, member 3)
Protein type: Membrane protein, integral; Membrane protein, multi-pass; Transporter; Transporter, SLC family
UniProt: Q9JHZ9
